Organism: Arabidopsis thaliana
Source: PlantGSEA

Genes (486):
AAP4, AAP5, ABCB9, ABCG40, ACT11, ADF10, ADF7, ADR1, AGL87, AGP10, AGP14, AGP22, AGP4, AGP40, AGP7, ALN, ANAC087, ANK, AOX1A, APR1, APR2, APR3, AR192, ARGOS, ASPGB1,
AT1G01310, AT1G03820, AT1G04430, AT1G04770, AT1G12070, AT1G12180, AT1G13340, AT1G14130, AT1G14330, AT1G15670, AT1G16950, AT1G17990, AT1G19020, AT1G19380, AT1G19500, AT1G21520, AT1G21550, AT1G23100, AT1G23350, AT1G24996, AT1G28570, AT1G28600, AT1G29450, AT1G29660, AT1G30700,
AT1G34040, AT1G35290, AT1G35490, AT1G43910, AT1G47280, AT1G49800, AT1G51250, AT1G51820, AT1G52540, AT1G53885, AT1G59660, AT1G59710, AT1G60240, AT1G61920, AT1G62480, AT1G62790, AT1G64360, AT1G64405, AT1G65490, AT1G65500, AT1G67860, AT1G67865, AT1G68620, AT1G69570, AT1G69840,
AT1G70270, AT1G70810, AT1G70985, AT1G72110, AT1G72180, AT1G72430, AT1G72510, AT1G72900, AT1G74010, AT1G74820, AT1G75870, AT1G76520, AT1G76960, AT1G79620, AT2G01630, AT2G13350, AT2G13760, AT2G13770, AT2G15880, AT2G17000, AT2G17500, AT2G19000, AT2G19850, AT2G21200, AT2G21220,
AT2G21640, AT2G27500, AT2G30930, AT2G30990, AT2G31730, AT2G31945, AT2G32190, AT2G32210, AT2G34340, AT2G36410, AT2G36700, AT2G36950, AT2G37470, AT2G37540, AT2G38480, AT2G38640, AT2G38900, AT2G39210, AT2G40460, AT2G41380, AT2G41730, AT2G44130, AT2G45180, AT2G45220, AT2G46360,
AT2G47550, AT3G01250, AT3G02910, AT3G03430, AT3G04000, AT3G04210, AT3G05400, AT3G05900, AT3G05910, AT3G07340, AT3G07470, AT3G10890, AT3G13950, AT3G16040, AT3G19020, AT3G19550, AT3G20220, AT3G22240, AT3G22600, AT3G24510, AT3G25290, AT3G26450, AT3G26860, AT3G26960, AT3G28540,
AT3G44450, AT3G48970, AT3G49270, AT3G50560, AT3G50900, AT3G51660, AT3G52620, AT3G54120, AT3G54240, AT3G55890, AT3G56200, AT3G56290, AT3G57450, AT3G59350, AT3G60980, AT3G61930, AT3G62640, AT4G01700, AT4G01870, AT4G05590, AT4G08850, AT4G12580, AT4G13180, AT4G15610, AT4G15750,
AT4G16563, AT4G16640, AT4G18395, AT4G18425, AT4G18950, AT4G19430, AT4G20830, AT4G20860, AT4G22870, AT4G27580, AT4G28780, AT4G29520, AT4G31000, AT4G33420, AT4G34750, AT4G35725, AT4G38540, AT4G38860, AT4G39670, AT4G39840, AT5G01740, AT5G02580, AT5G03120, AT5G05600, AT5G10695,
AT5G10830, AT5G11360, AT5G13200, AT5G16500, AT5G16590, AT5G18150, AT5G19240, AT5G19880, AT5G21105, AT5G24010, AT5G25340, AT5G25450, AT5G26060, AT5G26220, AT5G26330, AT5G27870, AT5G27980, AT5G35735, AT5G36720, AT5G36930, AT5G38710, AT5G38760, AT5G40155, AT5G40690, AT5G41400,
AT5G42860, AT5G44020, AT5G44170, AT5G44300, AT5G45840, AT5G46770, AT5G47350, AT5G48470, AT5G48570, AT5G52070, AT5G54095, AT5G54300, AT5G55050, AT5G57760, AT5G61605, AT5G61820, AT5G62730, AT5G64120, ATBFRUCT1, AtCDC48B, ATERDJ3A, ATG8H, ATSDI1, AXR3, BAN,
BGL2, BGLU28, BRS1, CAT3, CDEF1, CEP1, ChlAKR, CML41, CNX1, COBL2, CP1, cPT6, CR88, CRCK2, CRK36, CSLA03, CWINV2, CYP705A24, CYP706A2, CYP72A13, CYP81D11, CYP81D8, CYTC-2, DFL2, DFR,
EDA39, ELI3-2, ELIP1, ELIP2, ENODL17, ENODL8, ERD5, ERD6, ESL1, EXGT-A3, EXL4, EXL5, EXLA1, EXLA2, EXO, EXO70E2, EXPA23, FAH1, FER3, FHL, FLA12, FLA13, FLA2, FLA9, FT,
GA2OX2, GA2OX8, GAD4, GALS1, GASA1, GATA15, GATL10, GATL6, GDH2, GH3.17, GILP, GPT2, GPX7, GSR 1, GSTF6, GSTU3, GSTU4, GSTU7, HA2, HAE, HAT1, HIPP21, HIPP25, HIR2, HKL1,
HR4, HSP70, Hsp70-2, HSP90.1, IAA19, IAA6, IAGLU, IMS2, IP5PII, KAT2, KCS5, LBO1, LCR24, LCR72, LEA, LGT8, LGT9, LHT1, LRR XI-23, LRX3, LSU1, LSU2, LSU4, LZF1, MEE3,
MES9, MGH3, MIOX2, MRU1, MSRB5, MSS1, MSS3, MTO3, MUB4, MYB57, MYB90, NAC003, NAC047, NAC102, NAC6, NAS3, NIA1, NIA2, NIT3, NIT4, NRPD1A, NRT1.1, NUDT7, OPR2, ORS1,
PA2, PAP15, PATL1, PATL2, PC1, PCAP1, PCC1, PCR11, PCR2, PER64, PMAT1, PMZ, PNP-A, PP2-A11, PPa3, PR5, PRA1.B6, PRF5, PRX52, PSK3, PSK4, PSY1, PUM9, PUP1, PUP18,
PYD4, PYL4, PYL5, QQS, RABA1d, RALFL22, RALFL25, RALFL26, RALFL33, RALFL4, RCI2B, RNS1, RNS3, ROP1, RR16, SAG12, SAG13, SAG21, SAUR23, SAUR27, SAUR36, SAUR9, SFP1, SHM7, SHV3,
sks5, SKU5, SLAH3, SMT3, SNAP30, SOBIR1, SVL3, SWEET10, SYP124, TBL37, TBL45, TCH2, TCH3, TET10, TET8, TH7, THE1, TI1, TIN1, TIR, TPPD, TRM15, TT7, TTL3, TTL4,
TUB1, UGT73B1, UGT73B2, UGT73C6, UGT74E2, UGT74F2, UGT75B1, UGT76B1, UGT76E12, UGT87A2, UMAMIT17, UNE10, UNE15, UTR1, UTR3, VHA-E3, WR3, WRKY6, XBAT34, XGD1, XIF, XTH11, XTH15, XTH16, XTH17,
XTH18, XTH24, XTH30, XTH33, XTH6, XTH7, XTH8, XTH9, XTR6, YSL1, ZFP2

Significantly upregulated genes in rdr2 and dcl3 mutants (Table S2 PubmedID:17298187)

Gene list: KASSCHAU_RDR2-DCL3-MUTANT_DIFF
Eukaryotes contain a diversified set of small RNA-guided pathways that control genes, repeated sequences, and viruses at the transcriptional and posttranscriptional levels. Genome-wide profiles and analyses of small RNAs, particularly the large class of 24-nucleotide (nt) short interfering RNAs (siRNAs), were done for wild-type Arabidopsis thaliana and silencing pathway mutants with defects in three RNA-dependent RNA polymerase (RDR) and four Dicer-like (DCL) genes. The profiling involved direct analysis using a NAxed, parallel-sequencing strategy. Small RNA-generating loci, especially those producing predominantly 24-nt siRNAs, were found to be highly correlated with repetitive elements across the genome. These were found to be largely RDR2- and DCL3-dependent, although alternative DCL activities were detected on a widespread level in the absence of DCL3. In contrast, no evidence for RDR2-alternative activities was detected. Analysis of RDR2- and DCL3-dependent small RNA accumulation patterns in and around protein-coding genes revealed that upstream gene regulatory sequences systematically lack siRNA-generating activities. Further, expression profiling suggested that relatively few genes, proximal to abundant 24-nt siRNAs, are regulated directly by RDR2- and DCL3-dependent silencing. We conclude that the widespread accumulation patterns for RDR2- and DCL3-dependent siRNAs throughout the Arabidopsis genome largely reflect mechanisms to silence highly repeated sequences
Authors: Liming Lai and Xijin Ge
Collection: Literature
